Organism: Homo sapiens

Regulation collected from pathway and interaction resources:
- MYC (Myc proto-oncogene protein) activates (majority of sources) or inhibits [this gene product] [TransmiR; PMID 17943719, 20878079]
- MYCN (N-myc proto-oncogene protein) induces transcription of [this gene product] [TransmiR; PMID 17943719, 20080637]
- E2F1 (Transcription factor E2F1) regulates transcription of [this gene product] [TransmiR; PMID 19034270]
- EGR1 (Early growth response protein 1) regulates transcription of [this gene product] [TransmiR; PMID 19307576]
- ESR1 (Estrogen receptor) induces transcription of [this gene product] [TransmiR; PMID 19706389]
- MAX (Protein max) induces transcription of [this gene product] [TransmiR; PMID 20080637]
- MITF (Microphthalmia-associated transcription factor) regulates transcription of [this gene product] [TransmiR; PMID 19056895]
- RUNX1 (Runt-related transcription factor 1) represses transcription of [this gene product] [TransmiR; PMID 17589498]
- SP1 (Transcription factor Sp1) regulates transcription of [this gene product] [TransmiR; PMID 19307576]
- TP53 (Cellular tumor antigen p53) induces transcription of [this gene product] [TransmiR; PMID 24256616]

Target: hsa-miR-106a-3p
Identifier: MIMAT0004517